(3R, 7S)-12-OH-JA-Ile (cpd23866) in ModelSEED biochemistry

formula C18H28NO5, charge -1, mass 339.0; SMILES CC[C@H](C)[C@H](NC(=O)C[C@H]1CCC(=O)[C@H]1C/C=C\CCO)C(=O)[O-]; InChIKey TXHIPUZLOILIIU-RAJZRIHCSA-M

Synonyms: (+)-7-epi-12-hydroxyjasmonoyl-L-isoleucine; (+)-7-iso-12-hydroxyjasmonoyl-L-isoleucine; (+)-7-iso-12-hydroxyjasmonoyl-L-isoleucinate; (2S,3S)-2-(2-{(1R,2S)-2-[(2Z)-5-hydroxypent-2-en-1-yl]-3-oxocyclopentyl}acetamido)-3-methylpentanoate; (3R, 7S)-12-hydroxy-jasmonoyl-L-isoleucine; (3R, 7S)-12-hydroxyjasmonoyl-isoleucine; (3R,7S)-12-OH-JA-Ile; (3R,7S)-12-OH-JA-Ile(1-)

MetaCyc CPD-13420; ChEBI 136181

Formed in:
- NADPH + O2 + H+ + (+)-7-iso-JA-L-Ile => H2O + NADP + (3R, 7S)-12-OH-JA-Ile (rxn22887, EC 1.14.13.-)
- O2 + Reduced flavin + (+)-7-iso-JA-L-Ile <=> H2O + H+ + Flavin + (3R, 7S)-12-OH-JA-Ile (rxn46501)
Consumed in:
- O2 + Reduced flavin + (3R, 7S)-12-OH-JA-Ile <=> 2 H2O + H+ + Flavin + (+)-7-epi-12-oxojasmonoyl-L-isoleucine (rxn41043)
- H2O + (3R, 7S)-12-OH-JA-Ile <=> L-Isoleucine + Z-12-hydroxyjasmonate (rxn44634)
- 2 O2 + 2 Reduced flavin + (3R, 7S)-12-OH-JA-Ile <=> 3 H2O + 3 H+ + 2 Flavin + (+)-7-epi-12-hydroxy-12-oxojasmonoyl-L-isoleucine (rxn48532)